Uroporphyrinogen decarboxylase (UROD, UniProt E1BEX4)

Organism: not recorded
EC: 4.1.1.37

Reactions catalysed
Uroporphyrinogen I => Coproporphyrinogen I + 4 Carbon dioxide
Uroporphyrinogen III => Coproporphyrinogen III + 4 Carbon dioxide